Text mining of the figure suggests these Homo sapiens genes: BRAF, CDKN2A, CDX2

Caption: Schematic diagram illustrating a proposal for the involvement of Cdx2 during progression of cancers through the serrated pathway.
Paper: Loss of Cdx2 Expression in Primary Tumors and Lymph Node Metastases is Specific for Mismatch Repair-Deficiency in Colorectal Cancer. Heather Dawson, et al. Front Oncol. 2013;3:265. PMC3795344, Figure 3
Pathway figure: Schematic diagram illustrating a proposal for the involvement of Cdx2 during progression of cancers through the serrated pathway
